SynGO synapse annotation of Eif4g2
Organism: Mus musculus
Type: Gene Ontology causal activity model
Rationale: The protein co-purifies with post-synaptic densities in a purification scheme starting from juvenile mouse hippocampus, and is identified by mass spectrometry. - The protein is listed in Sup.Table S12 tab "High confidence PSD". 19/09/2018 Pim - Protein mentioned on row 91 of Suppl.Table.12. Experimental description: "juvenile mouse hippocampus"

Annotated activities:
1. activity of Eif4g2 [PMID 25211037]
   occurs in: postsynaptic density (part of hippocampal formation) [PMID 25211037]

Gene products: Eif4g2